flutolanil
Danio rerio, Comparative Toxicogenomics Database, MeSH C475882

Flutolanil affects the expression of mRNA:
- apaf1, baxa, tp53 (PMID 30942079)

Flutolanil results in decreased expression of mRNA:
- bcl2a, ifnphi1, TNF (PMID 30942079)

Flutolanil results in increased activity of protein:
- casp3a (PMID 30942079)

Flutolanil results in decreased activity of protein:
- cat (PMID 30942079)

Effects on cell and tissue processes:
- flutolanil results in increased apoptotic process, in Liver (PMID 30942079)
- flutolanil results in increased cellular response to DNA damage stimulus, in Liver (PMID 30942079)
- flutolanil results in increased lipid catabolic process, in Liver (PMID 30942079)
- flutolanil affects superoxide dismutase activity, in Liver (PMID 30942079)
